EC 1.14.11.65: [histone H3]-dimethyl-L-lysine9 demethylase (BRENDA) (part 3 of 5)
Reaction: a [histone H3]-N6,N6-dimethyl-L-lysine9 + 2 2-oxoglutarate + 2 O2 = a [histone H3]-L-lysine9 + 2 succinate + 2 formaldehyde + 2 CO2

Dutta, A.; Choudhary, P.; Caruana, J.; Raina, R. JMJ27, an Arabidopsis H3K9 histone demethylase, modulates defense against Pseudomonas syringae and flowering time (2017), Plant J., 91, 1015-1028 .
Organisms: Arabidopsis thaliana
Protein: JMJ27 (Q8VYB9)
Natural substrates and products: histone H3 N6,N6,N6-trimethyl-L-lysine9 + 2-oxoglutarate + O2 -> histone H3 N6,N6-dimethyl-L-lysine9 + succinate + formaldehyde + CO2; JMJ27 displays H3K9me1/2 demethylase activity both in vitro and in vivo
Substrates and products: histone H3 N6,N6,N6-trimethyl-L-lysine9 + 2-oxoglutarate + O2 -> histone H3 N6,N6-dimethyl-L-lysine9 + succinate + formaldehyde + CO2 (calf thymus histone substrate); histone H3 N6,N6-dimethyl-L-lysine9 + 2-oxoglutarate + O2 -> histone H3 N6-methyl-L-lysine9 + succinate + formaldehyde + CO2 (calf thymus histone substrate); enzyme substrate specificity for different lysine residues on different histones, JMJ27 is specific for lysine 9 residues of histone H3, overview
Metals and ions: Fe2+ (JMJ27 is a nuclear protein containing a zinc-finger motif and a catalytic JmjC domain with conserved Fe(II) and alpha-ketoglutarate binding sites)
Function: evolution (the enzyme belongs to the JHDM2 (JmjC domain-containing histone demethylase 2) family of enzymes which modulates defense against pathogens and flowering time); malfunction (loss of JMJ27 function leads to early flowering. Expression of PR genes is compromised in jmj27 mutants. Loss of JMJ27 function leads to hypermethylation of histones (H3) at PR1 and WRKY25 promoters, mutant phenotypes, overview. No significant difference is observed at the FT locus in jmj27 mutants compared with the wild-type, indicating that JMJ27 does not modulate H3K9me2 levels at this locus); physiological function (JMJ27 displays H3K9me1/2 demethylase activity both in vitro and in vivo. JMJ27 is induced in response to virulent Pseudomonas syringae pathogens and is required for resistance against these pathogens. JMJ27 is a negative modulator of WRKY25 (a repressor of defense) and a positive modulator of several pathogenesis-related (PR) proteins. It negatively modulates the major flowering regulator Constans (CO) and positively modulates Flowering locus C (FLC). JMJ27 functions as a histone demethylase to modulate both physiological (defense) and developmental (flowering time) processes in Arabidopsis. JMJ27 negatively modulates expression of WRKY genes. JMJ27 modulates flowering time by regulating expression of major flowering time genes through modulating histone methylation)
Expression: up-regulated (JMJ27 is induced in response to virulent Pseudomonas syringae pathogens, i.e. Pseudomonas syringae pv. tomato DC3000 (Pst DC3000))
Localisation: nucleus (JMJ27 is a nuclear protein containing a zinc-finger motif)
Source tissue: flower; analysis of temporal and spatial expression of JMJ27; seedling; silique
Variants: construction of two T-DNA insertion lines, jmj27-1 (SALK_092672) and jmj27-2 (SALK_131899), these mutants are null alleles. No visible phenotypic differences are observed in the mutant lines as compared with the wild-type Col-0, except that the mutants flowered earlier than the wild-type plants. Lesion mimic mutants (dll1, acd2, hrl1, lsd1) constitutively express several defense-related genes at high levels, and display enhanced resistance against a variety of pathogens
Temperature optimum: 37 °C (assay at)
Thermal stability: JMJ27 is a heat-labile enzyme
Cloning: gene At4g00990, quantitative and nonquantitative reverse transcription PCR enzyme expression analysis, construction of transgenic plants expressing a JMJ27 promoter-GUS fusion, A sequence containing approximately 1850 bp immediately upstream of the JMJ27 translation start site is fused to the beta-glucuronidase (GUS) reporter gene, and the construct is transformed into wild-type plants. GUS analysis is carried out at various stages of plant growth and in different organs. JMJ27 promoter activity is detected in 7-day-old seedlings, flowers and siliques. A reporter construct containing JMJ27 cDNA fused in-frame to GFP cDNA is and expressed from the constitutive 35S promoter (35S::JMJ27-GFP) in onion epidermal cells in the nucleus. Recombinant enzyme expression as JMJ27-MBP fusion protein
Names used: AtJMJ17; H3K9 histone demethylase; JMJ27; JmjC domain-containing protein 27

Gu, L.; Hitzel, J.; Moll, F.; Kruse, C.; Malik, R.A.; Preussner, J.; Looso, M.; Leisegang, M.S.; Steinhilber, D.; Brandes, R.P.; Fork, C. The histone demethylase PHF8 is essential for endothelial cell migration (2016), PLoS ONE, 11, e0146645 .
Organisms: Homo sapiens
Protein: PHF8 (Q9UPP1)
Natural substrates and products: histone H3 N6,N6-dimethyl-L-lysine9 + 2-oxoglutarate + O2 -> histone H3 N6-methyl-L-lysine9 + succinate + formaldehyde + CO2; histone H3 N6-methyl-L-lysine9 + 2-oxoglutarate + O2 -> histone H3 L-lysine9 + succinate + formaldehyde + CO2; histone H4 N6-methyl-L-lysine20 + 2-oxoglutarate + O2 -> histone H4 L-lysine20 + succinate + formaldehyde + CO2; PHF8 demethylates H3K9me1, and if overexpressed also of H3K9me2 and H4K20me1 in endothelial cells, whereas H3K27me1/2 and H3K4me3, the latter being thought to act as anchor for PHF8, are not affected
Substrates and products: PHF8 demethylates H3K9me1, and if overexpressed also of H3K9me2 and H4K20me1 in endothelial cells, whereas H3K27me1/2 and H3K4me3 are not affected
Function: evolution (the enzyme PHF8 is a member of the KDM7 family); malfunction (overexpression of PHF8 catalyzes the removal of methyl-groups from histone 3 lysine 9 (H3K9) and H4K20, whereas knockdown of the enzyme increases H3K9 methylation. Knockdown of PHF8 by RNAi also attenuates endothelial proliferation and survival. Enzyme knockout by PHF8 siRNA attenuates the capacity for migration and developing of capillary-like structures); physiological function (the histone demethylase PHF8 is essential for endothelial cell migration and regulates brain and craniofacial development. Enzyme PHF8 controls the endothelial gene repressor E2F4. PHF8 maintains E2F4 but not E2F1 expression in endothelial cells. Chromatin immunoprecipitation reveals that PHF8 reduces the H3K9me2 level at the E2F4 transcriptional start site, demonstrating a direct function of PHF8 in endothelial E2F4 gene regulation. PHF8, by controlling E2F4 expression, maintains endothelial function); physiological function (overexpression of PHF8 catalyzes the removal of methyl-groups from histone 3 lysine 9 (H3K9) and H4K20, whereas knockdown of the enzyme increases H3K9 methylation. Knockdown of PHF8 also attenuates endothelial proliferation and survival. PHF8 knockdown attenuates the capacity for migration and developing of capillary-like structures. Gene repressor E2F4 is controlled by PHF8. PHF8 maintains E2F4 but not E2F1 expression in endothelial cells and reduces the H3K9me2 level at the E2F4 transcriptional start site)
Localisation: nucleus (the expression of PHF8 is restricted to the nucleus)
Source tissue: endothelial cell; HEK-293T cell; HMEC-1 cell; HUVEC cell; umbilical vein endothelial cell
Variants: PHF8 enzyme knockout by PHF8 siRNA
Cloning: gene PHF8, quantitative RT-PCR enzyme expression analysis
Names used: histone demethylase; PHF8; plant homeodomain finger protein 8

Xiao, C.; Liu, Y.; Xie, C.; Tu, W.; Xia, Y.; Costa, M.; Zhou, X. Cadmium induces histone H3 lysine methylation by inhibiting histone demethylase activity (2015), Toxicol. Sci., 145, 80-89 .
Organisms: Homo sapiens
Protein: KDM3A (Q9Y4C1)
Natural substrates and products: [histone H3]-N6,N6-dimethyl-L-lysine 9 + 2-oxoglutarate + O2 -> [histone H3]-N6-methyl-L-lysine 9 + succinate + formaldehyde + CO2; [histone H3]-N6-methyl-L-lysine 9 + 2-oxoglutarate + O2 -> [histone H3]-L-lysine 9 + succinate + formaldehyde + CO2
Metals and ions: Fe2+ (dependent on)
Activators (+): ascorbate (required)
Inhibitors (-): Cd2+ (at 0.001-0.005 mM, cadmium induces histone H3 lysine methylation by inhibiting histone demethylase activity on H3K4 and H3K9. Cadmium increases global histone H3 methylation, H3K4me3 and H3K9me2, by inhibiting the activities of histone demethylases, and aberrant histone methylation that occurs early (48 h) and at 4 weeks is associated with cadmium-induced transformation of BEAS-2B cells at the early stage)
Localisation: chromatin; nucleus
Source tissue: BEAS-2B cell
pH optimum: 8 (assay at)
Temperature optimum: 37 °C (assay at)
Names used: H3K9 demethylase; Kdm3a; lysine-specific demethylase 3A

Mimasu, S.; Sengoku, T.; Fukuzawa, S.; Umehara, T.; Yokoyama, S. Crystal structure of histone demethylase LSD1 and tranylcypromine at 2.25 A (2008), Biochem. Biophys. Res. Commun., 366, 15-22 .
Organisms: Homo sapiens
Protein: KDM1A (O60341)
Natural substrates and products: [histone H3]-N6,N6-dimethyl-L-lysine 9 + 2-oxoglutarate + O2 -> [histone H3]-N6-methyl-L-lysine 9 + succinate + formaldehyde + CO2; [histone H3]-N6-methyl-L-lysine 9 + 2-oxoglutarate + O2 -> [histone H3]-L-lysine 9 + succinate + formaldehyde + CO2
Substrates and products: histone demethylase LSD1 demethylates Lys4 or Lys9 of histone H3 using FAD as cofactor
Cofactors: FAD (essentially required)
Inhibitors (-): demethylation activity is decreased by other modifications on the H3 tail, such as acetylation and phosphorylation, suggesting possible regulatory mechanisms; tranylcypromine (i.e. Parnate, binding structure analysis and modeling, overview. The LSD1-tranylcypromine complex is not completely composed of the five-membered adduct, but partially contains an intermediate. LSD1-flavin is the only place modified by this inhibition)
Function: metabolism (demethylation activity is decreased by other modifications on the H3 tail, such as acetylation and phosphorylation, suggesting possible regulatory mechanisms); physiological function (LSD1 can act as a transcriptional activator. Androgen receptor and LSD1 form a complex in a ligand-dependent manner and remove the transcriptionally repressive H3K9 methyl groups, thereby de-repressing androgen-receptor-target genes. LSD1 can target different lysine residues and regulate transcription positively or negatively, depending on its binding partners. The large number of LSD1-enriched promoters suggest a broad role in transcriptional regulation for LSD1)
Localisation: nucleosome
Crystal structure: recombinant GST-tagged enzyme fragment in complex with inhibitor tranylcypromine, X-ray diffraction structure determination and analysis at 2.25 A resolution
Cloning: gene lsd1, recombinant expression of GST-tagged enzyme fragment consisting of residues 172-833 in Escherichia coli
Names used: LSD1; lysine specific demethylase 1

Wellmann, S.; Bettkober, M.; Zelmer, A.; Seeger, K.; Faigle, M.; Eltzschig, H.K.; Buehrer, C. Hypoxia upregulates the histone demethylase JMJD1A via HIF-1 (2008), Biochem. Biophys. Res. Commun., 372, 892-897 .
Organisms: Homo sapiens
Protein: KDM3A (Q9Y4C1)
Function: physiological function (JMJD1A is increased in most tissues of human fetuses in which oxygen supply is low compared to postnatal levels)
Expression: up-regulated (upregulation of JMJD1A mRNA and protein in cultured human cells exposed to hypoxia or iron scavengers in vitro is abrogated when hypoxia-inducible factor-1 (HIF-1) signaling is blocked by siRNA. A single pivotal hypoxia responsive element in the promoter of the human JMJD1A gene mediates JMJD1A upregulation by hypoxia, iron scavengers, and HIF-1)
Localisation: nucleus
Source tissue: fetus; HEK-293 cell
Names used: JMJD1A

Janzer, A.; Lim, S.; Fronhoffs, F.; Niazy, N.; Buettner, R.; Kirfel, J. Lysine-specific demethylase 1 (LSD1) and histone deacetylase 1 (HDAC1) synergistically repress proinflammatory cytokines and classical complement pathway components (2012), Biochem. Biophys. Res. Commun., 421, 665-670 .
Organisms: Homo sapiens
Protein: KDM1A (O60341)
Natural substrates and products: [histone H3]-N6,N6-dimethyl-L-lysine 9 + 2-oxoglutarate + O2 -> [histone H3]-N6-methyl-L-lysine 9 + succinate + formaldehyde + CO2; [histone H3]-N6-methyl-L-lysine 9 + 2-oxoglutarate + O2 -> [histone H3]-L-lysine 9 + succinate + formaldehyde + CO2
Substrates and products: the bifunctional enzyme catalyzes the demethylation of H3K9me2/me1 and H3K4me2/me1 (EC 1.14.99.66)
Function: malfunction (knockdown of LSD1 diminishes LSD1 occupancy on the IL1beta and the IL6 promoter, while promoter occupancy on those promoters cannot be detected with an IgG control antibody. Inhibition of LSD1 by an siRNA approach is accompanied by an increase of the active histone mark H3K4me2 and a decrease in the repressive H3K9me2 mark, resulting in activation of IL1beta and IL6 genes after LSD1 silencing); metabolism (LSD1 microarray transcriptome analysis, overview); physiological function (the catalytic activity of lysine-specific demethylase 1 (LSD1) is required for regulation of inflammatory cytokines. LSD1 functions as a transcriptional coregulator through demethylating histone H3 on lysine 4 and lysine 9. Repressive role of LSD1 in proinflammatory cytokine expression such as interleukins IL1alpha, IL1beta, IL6, and IL8 and classical complement components, LSD1 occupies and regulates the promoter of these genes. LSD1 regulates several genes of the complement system in Hep-G2 cells. LSD1 binds directly to the promoter of the IL1beta and IL6 genes)
Localisation: nucleus
Source tissue: Hep-G2 cell; LSD1 microarray transcriptome analysis, overview
Variants: MDA-MB231 cells are transiently transfected with three different siRNA directed against LSD1 causing significant knockdown of LSD1 in all samples on both mRNA and protein level. LSD1 knockdown leads to significant induction of the steady state transcript levels of interleukin 1alpha, 1beta, 6 and 8 genes. Interleukin 1beta protein levels are significantly enhanced in the supernatant of the cells after LSD1 knockdown
Names used: LSD1; lysine-specific demethylase 1; see also for EC 1.14.99.66

Gaweska, H.; Henderson Pozzi, M.; Schmidt, D.M.; McCafferty, D.G.; Fitzpatrick, P.F. Use of pH and kinetic isotope effects to establish chemistry as rate-limiting in oxidation of a peptide substrate by LSD1 (2009), Biochemistry, 48, 5440-5445 .
Organisms: Homo sapiens
Protein: KDM1A (O60341)
Natural substrates and products: [histone H3]-N6,N6-dimethyl-L-lysine 9 + 2-oxoglutarate + O2 -> [histone H3]-N6-methyl-L-lysine 9 + succinate + formaldehyde + CO2; [histone H3]-N6-methyl-L-lysine 9 + 2-oxoglutarate + O2 -> [histone H3]-L-lysine 9 + succinate + formaldehyde + CO2
Substrates and products: the bifunctional enzyme catalyzes the demethylation of H3K4me2/me1 (EC 1.14.99.66) and H3K9me2/me1
Cofactors: FAD (required)
Localisation: nucleus
pH optimum: 7.5 (assay at)
Temperature optimum: 25 °C (assay at)
Names used: LSD1; lysine-specific demethylase 1; see also EC 1.14.99.66

Luka, Z.; Moss, F.; Loukachevitch, L.V.; Bornhop, D.J.; Wagner, C. Histone demethylase LSD1 is a folate-binding protein (2011), Biochemistry, 50, 4750-4756 .
Organisms: Homo sapiens
Protein: KDM1A (O60341)
Natural substrates and products: [histone H3]-N6,N6-dimethyl-L-lysine 9 + 2-oxoglutarate + O2 -> [histone H3]-N6-methyl-L-lysine 9 + succinate + formaldehyde + CO2; [histone H3]-N6-methyl-L-lysine 9 + 2-oxoglutarate + O2 -> [histone H3]-L-lysine 9 + succinate + formaldehyde + CO2
Substrates and products: the bifunctional enzyme catalyzes the demethylation of H3K9me2/me1 and H3K4me2/me1 (1.14.99.66)
Cofactors: FAD (required, a flavin-containing enzyme)
Activators (+): tetrahydrofolate (binding kinetic analysis of folate derivatives, e.g. folates bound to glutamates, the (6R,S) form of the natural pentaglutamate form of tetrahydrofolate bound with the highest affinity to full-length LSD1, binding of different forms of folate to LSD1, and binding structures, overview)
Function: mechanism of histone H3 demethylation by demethylase LSD1, overview; physiological function (methylation on the N-terminal tails of histone lysines serves as an epigenetic control mechanism, which is regulated by demathylases)
Localisation: nucleus (LSD1 is associated with folate)
Source tissue: HeLa cell (nuclear extracts of HeLa cells contain LSD1 that is associated with folate)
Subunits: monomer (1 * 95059, LSD1 without N-terminal methionine, mass spectrometry)
Molecular weight: 100000 Da (about, recombinant enzyme, gel filtration)
pH optimum: 7.2-7.5 (assay at)
Temperature optimum: 22 °C (assay at room temperature)
Cloning: recombinant expression of N-terminally His-tagged enzyme in Escherichia coli BL21(DE3), recombinant expression of N-terminally truncated GST-tagged LSD1
Purification: recombinant N-terminally His-tagged enzyme by nickel affinity chromatography from Escherichia coli BL21(DE3), or by ammonium sulfate fractionation and anion exchange chromatography, recombinant N-terminally truncated GST-tagged LSD1 by glutathione affinity chromatography
Names used: LSD1; see also for EC 1.14.99.66

Schulte, J.H.; Lim, S.; Schramm, A.; Friedrichs, N.; Koster, J.; Versteeg, R.; Ora, I.; Pajtler, K.; Klein-Hitpass, L.; Kuhfittig-Kulle, S.; Metzger, E.; Schuele, R.; Eggert, A.; Buettner, R.; Kirfel, J. Lysine-specific demethylase 1 is strongly expressed in poorly differentiated neuroblastoma implications for therapy (2009), Cancer Res., 69, 2065-2071 .
Organisms: Homo sapiens
Protein: KDM1A (O60341)
Natural substrates and products: [histone H3]-N6,N6-dimethyl-L-lysine 9 + 2-oxoglutarate + O2 -> [histone H3]-N6-methyl-L-lysine 9 + succinate + formaldehyde + CO2; [histone H3]-N6-methyl-L-lysine 9 + 2-oxoglutarate + O2 -> [histone H3]-L-lysine 9 + succinate + formaldehyde + CO2
Substrates and products: LSD1 specificity and mechanism of action are complex-dependent
Inhibitors (-): small molecule inhibitors of LSD1 inhibit xenograft tumor growth; tranylcypromine
Function: malfunction (Differentiation of neuroblastoma cells results in down-regulation of LSD1. Small interfering RNA-mediated knockdown of LSD1 decreases cellular growth, induces expression of differentiation-associated genes, and increases target gene-specific H3K4 methylation. LSD1 inhibition using monoamine oxidase inhibitors results in an increase of global H3K4 methylation and growth inhibition of neuroblastoma cells in vitro. Small molecule inhibitors of LSD1 inhibit xenograft tumor growth); physiological function (LSD1 allows transcription factors or corepressor complexes to selectively initiate or repress transcription via demethylation of lysine residues 4 or 9 of histone 3, thereby controlling gene expression programs. LSD1 modulates tumor cell biology by demethylating monomethyl and dimethyl lysines 4 or 9 in histone H3. LSD1 specificity and mechanism of action are complex-dependent. Expression of the chromatin-modifying enzyme lysine-specific demethylase 1 in neuroblastoma is correlated with adverse outcome and inversely correlated with differentiation in neuroblastic tumors)
Expression: down-regulated (differentiation of neuroblastoma cells results in down-regulation of LSD1)
Localisation: nucleus
Source tissue: neuroblastoma cell (lysine-specific demethylase 1 is strongly expressed in poorly differentiated neuroblastoma); SH-SY5Y cell
Variants: small interfering RNA-mediated knockdown of LSD1
Cloning: gene lsd1, real-time reverse transcription-PCR expression enzyme analysis
Names used: LSD1; lysine-specific demethylase 1

Yamane, K.; Toumazou, C.; Tsukada, Y.; Erdjument-Bromage, H.; Tempst, P.; Wong, J.; Zhang, Y. JHDM2A, a JmjC-containing H3K9 demethylase, facilitates transcription activation by androgen receptor (2006), Cell, 125, 483-95 .
Organisms: Homo sapiens
Protein: KDM3A (Q9Y4C1)
Natural substrates and products: a [histone H3]-N6,N6-dimethyl-L-lysine9 + 2 2-oxoglutarate + 2 O2 -> a [histone H3]-L-lysine9 + 2 succinate + 2 formaldehyde + 2 CO2; a [histone H3]-N6,N6-dimethyl-L-lysine9 + 2-oxoglutarate + O2 -> a [histone H3]-N6-methyl-L-lysine9 + succinate + formaldehyde + CO2; a [histone H3]-N6-methyl-L-lysine9 + 2-oxoglutarate + O2 -> a [histone H3]-L-lysine9 + succinate + formaldehyde + CO2
Metals and ions: Fe2+ (required)
Activators (+): ascorbate
Function: physiological function (enzyme specifically demethylates mono- and dimethyl-histone 3 at residue K9. A JmjC domain and a zinc finger present in JHDM2A are required for its enzymatic activity. Overexpression of JHDM2A greatly reduces the H3K9 methylation level in vivo. Knockdown of JHDM2A results in an increase in the dimethyl-K9 levels at the promoter region of a subset of genes concomitant with decrease in their expression. JHDM2A exhibits hormone-dependent recruitment to androgen-receptor target genes, resulting in H3K9 demethylation and transcriptional activation)
Localisation: nucleus
Source tissue: HeLa cell
Subunits: x * 150000, SDS-PAGE
Molecular weight: 300000 Da (gel filtration)
Names used: JHDM2A; lysine-specific demethylase 3A

Li, S.; Ali, S.; Duan, X.; Liu, S.; Du, J.; Liu, C.; Dai, H.; Zhou, M.; Zhou, L.; Yang, L.; Chu, P.; Li, L.; Bhatia, R.; Schones, D.; Wu, X.; Xu, H.; Hua, Y.; Guo, Z.; Yang, Y.; Zheng, L.; Shen, B. JMJD1B demethylates H4R3me2s and H3K9me2 to facilitate gene expression for development of hematopoietic stem and progenitor cells (2018), Cell Rep., 23, 389-403 .
Organisms: Mus musculus
Substrates and products: enzyme additionally mediates arginine demethylation of H4R3me2s and its intermediate, H4R3me1. Demethylation of H4R3me2s and H3K9me2s in promoter regions is correlated with active gene expression
Function: physiological function (knockout of JMJD1B blocks demethylation of H4R3me2s and/or H3K9me2 at distinct clusters of genes and impairs the activation of genes important for hematopoietic stem/progenitor cell differentiation and development. JMJD1B-/- mice show defects in hematopoiesis)
Localisation: nucleus
Variants: H1560A/D1562A/H1689A (catalytically inactive mutant, carries mutations in the conserved cofactor (Fe2+) binding site)
Names used: JMJD1B

Zhu, Z.; Wang, Y.; Li, X.; Wang, Y.; Xu, L.; Wang, X.; Sun, T.; Dong, X.; Chen, L.; Mao, H.; Yu, Y.; Li, J.; Chen, P.; Chen, C. PHF8 is a histone H3K9me2 demethylase regulating rRNA synthesis (2010), Cell Res., 20, 794-801 .
Organisms: Homo sapiens
Protein: PHF8 (Q9UPP1)
Substrates and products: a [histone H3]-N6,N6-dimethyl-L-lysine9 + 2 2-oxoglutarate + 2 O2 -> a [histone H3]-L-lysine9 + 2 succinate + 2 formaldehyde + 2 CO2
Function: physiological function (PHF8 binds to the promoter region of the rDNA gene. Knockdown of PHF8 reduces the expression of rRNA, and overexpression results in upregulation of rRNA transcript. Concomitantly, H3K9me2 levels are elevated in the promoter region of the rDNA gene in PHF8 knockdown cells and significantly reduced upon overexpression of PHF8)
Localisation: nucleolus (PHF8 colocalizes with B23 and fibrillarin)
Variants: H247A (complete loss of activity)
Names used: PHF8

Qiu, J.; Shi, G.; Jia, Y.; Li, J.; Wu, M.; Li, J.; Dong, S.; Wong, J. The X-linked mental retardation gene PHF8 is a histone demethylase involved in neuronal differentiation (2010), Cell Res., 20, 908-18 .
Organisms: Homo sapiens
Protein: PHF8 (Q9UPP1)
Substrates and products: a [histone H3]-N6,N6-dimethyl-L-lysine9 + 2-oxoglutarate + O2 -> a [histone H3]-N6-methyl-L-lysine9 + succinate + formaldehyde + CO2; a [histone H3]-N6-methyl-L-lysine9 + 2-oxoglutarate + O2 -> a [histone H3]-L-lysine9 + succinate + formaldehyde + CO2; PHF8 exhibits both H3K4 and H3K9 demethylase activity in cells, but recombinant PHF8 exhibits only H3K9me2/1 demethylase activity in vitro
Function: physiological function (PHF8 binds specifically to H3K4me3/2 peptides via an N-terminal PHD finger domain. Knockdown of PHF8 in mouse embryonic carcinoma P19 cells impairs retinoic acid-induced neuronal differentiation, whereas overexpression of PHF8 drives P19 cells toward neuronal differentiation. PHF8 interacts with retinoic acid receptor alpha and functions as a coactivator)
Variants: F279S (mutation identified in X-linked mental retardation patients, mutant is defective in enzymatic activity)
Names used: PHF8

Sar, A.; Ponjevic, D.; Nguyen, M.; Box, A.H.; Demetrick, D.J. Identification and characterization of demethylase JMJD1A as a gene upregulated in the human cellular response to hypoxia (2009), Cell Tissue Res., 337, 223-234 .
Organisms: Homo sapiens
Protein: KDM3A (Q9Y4C1)
Expression: up-regulated (expression is reliably upregulated in various cells in response to hypoxia and by desferroxamine treatment)
Localisation: cytoplasm (shift of cytoplasmic JMJD1A into the nucleus on hypoxia treatment); nucleus
Source tissue: HeLa cell; smooth muscle cell

Lockman, K.; Taylor, J.; Mack, C. The histone demethylase, Jmjd1a, interacts with the myocardin factors to regulate SMC differentiation marker gene expression (2007), Circ. Res., 101, e115-e123 .
Organisms: Rattus norvegicus
Protein: Kdm3a (Q63679)
Function: physiological function (Jmjd1a binds myocardin-related transcription factor-A, and the jumonjiC domain of Jmjd1a is sufficient to mediate this interaction. Overexpression of Jmjd1a in multipotential 10T1/2 cells decreases global levels of dimethyl H3K9, stimulates alpha-actin and SM22 promoters, and synergistically enhances MRTF-A- and myocardin-dependent transactivation. TGF-beta-mediated upregulation of smooth muscle cell differentiation marker gene expression in 10T1/2 cells is associated with decreased H3K9 dimethylation at the CArG-containing regions of the smooth muscle cell differentiation marker gene promoters. Knockdown of Jmjd1a in 10T1/2 cells and primary rat aortic smooth muscle cells attenuates TGF-beta-induced upregulation of endogenous smooth muscle myosin heavy chain expression concomitant with increased H3K9 dimethylation at the differentiation marker gene promoters)
Source tissue: C3H10T1/2 cell; smooth muscle cell
Names used: JMJD1A

Huang, Y.; Stewart, T.M.; Wu, Y.; Baylin, S.B.; Marton, L.J.; Perkins, B.; Jones, R.J.; Woster, P.M.; Casero, R.A. Novel oligoamine analogues inhibit lysine-specific demethylase 1 and induce reexpression of epigenetically silenced genes (2009), Clin. Cancer Res., 15, 7217-7228 .
Organisms: Homo sapiens
Protein: KDM1A (O60341)
Natural substrates and products: [histone H3]-N6,N6-dimethyl-L-lysine 9 + 2-oxoglutarate + O2 -> [histone H3]-N6-methyl-L-lysine 9 + succinate + formaldehyde + CO2; [histone H3]-N6-methyl-L-lysine 9 + 2-oxoglutarate + O2 -> [histone H3]-L-lysine 9 + succinate + formaldehyde + CO2
Substrates and products: the bifunctional enzyme catalyzes the demethylation of H3K9me2/me1 and H3K4me2/me1 (EC 1.14.99.66)
Cofactors: FAD
Inhibitors (-): (12E)-N,N'-diethyl-5,10,16,21-tetraazapentacos-12-ene-1,25-diamine; (13Z)-N,N'-diethyl-6,11,16,21-tetraazahexacos-13-ene-1,26-diamine; (19E)-N,N'-diethyl-6,12,17,22,27,33-hexaazaoctatriacont-19-ene-1,38-diamine (i.e PG-11144, exhibits competitive inhibition kinetics at concentrations below 0.010 mmol/l. PG-11144 combined with a DNMT inhibitor increases H3K4 methylation and profoundly inhibits growth of established tumors in vivo); (19Z)-N,N'-diethyl-6,12,17,22,27,33-hexaazaoctatriacont-19-ene-1,38-diamine; (25E)-N,N'-diethyl-5,11,17,23,28,33,39,45-octaazapentacont-25-ene-1,50-diamine; (25Z)-N,N'-diethyl-6,12,18,23,28,33,39,45-octaazapentacont-25-ene-1,50-diamine; (2Z)-N-ethyl-N'-[4-[(4-[[(2Z)-4-(ethylamino)but-2-en-1-yl]amino]butyl)amino]butyl]but-2-ene-1,4-diamine; (2Z)-N-[4-(ethylamino)butyl]-N'-(4-[[4-(ethylamino)butyl]amino]butyl)but-2-ene-1,4-diamine; 3,8,13,18,23-pentaazapentacosan-1-ol; oligoamine analogues are competitive inhibitors of recombinant LSD1. Oligoamine analogues inhibit lysine-specific demethylase 1 and induce reexpression of epigenetically silenced genes, overview. Treatment of HCT-116 colon adenocarcinoma cells in vitro results in increased H3K4 methylation and reexpression of silenced SFRP genes. This reexpression is also accompanied by a decrease in H3K9me2 repressive mark. Use of LSD1 inhibitors in combination with a DNA methyltransferase (DNMT) inhibitors (5-aza-2'-deoxycitidine and 5-azacytidine) is a combination that is not only more efficacious in reactivating specific aberrantly silenced genes but also leads to profound inhibition of the growth of established human colon cancer xenografts in a nude mouse mode; N,N'-diethyl-5,11,17,22,27,33-hexaazaoctatriacontane-1,38-diamine; N,N'-diethyl-5,11,17,23,28,33,39,45-octaazapentacontane-1,50-diamine; N-ethyl-N'-[[2-([[4-([[2-([[4-(ethylamino)butyl]amino]methyl)cyclopropyl]methyl]amino)butyl]amino]methyl)cyclopropyl]methyl]butane-1,4-diamine
Function: malfunction (treatment of HCT-116 colon adenocarcinoma cells with oligoamine analogues inhibitors in vitro results in increased H3K4 methylation and reexpression of silenced SFRP genes. This reexpression is also accompanied by a decrease in H3K9me2 repressive mark)
Localisation: nucleus
Source tissue: colonic adenocarcinoma cell; HCT-116 cell; RKO cell
Variants: construction of an enzyme mutant with a deletion of the NH2-terminal 184 amino acid residues (DELTA184 LSD1)
Cloning: gene KDM1A, recombinant expression of N-terminally His-tagged full-length LSD1 protein and deletion mutant DELTA184 LSD1lacking the N-terminal 184 amino acid residues
Application: LSD1 is a rational target for inducing the reexpression of aberrantly silenced genes
Names used: KDM1A; LSD1; lysine-specific demethylase 1

Colmenares, S.U.; Swenson, J.M.; Langley, S.3.; Kennedy, C.; Costes, S.V.; Karpen, G.H. Drosophila histone demethylase KDM4A has enzymatic and non-enzymatic roles in controlling heterochromatin integrity (2017), Dev. Cell, 42, 156-169 .
Organisms: Drosophila melanogaster
Protein: Kdm4A (Q9V333)
Function: physiological function (KDM4A regulates heterochromatin position-effect variegation, organization of repetitive DNAs, and DNA repair. KDM4A demethylase activity is dispensable for position-effect variegation. KDM4A enzymatic activity is required to relocate heterochromatic double-strand breaks outside the domain, and for organismal survival when DNA repair is compromised. DNA damage triggers KDM4A-dependent changes in the levels of H3K56me3. In heterochromatin, KDM4A loss alters H3K9me3 but not H3K36me3 levels and KDM4A is required for demethylation of H3K56me3 during DNA damage)
Localisation: nucleus (KDM4A predominantly localizes to heterochromatin and regulates heterochromatin position-effect variegation, organization of repetitive DNAs, and DNA repair)

Lin, H.; Zhu, X.; Chen, G.; Song, L.; Gao, L.; Khand, A.; Chen, Y.; Lin, G.; Tao, Q. KDM3A-mediated demethylation of histone H3 lysine 9 facilitates the chromatin binding of Neurog2 during neurogenesis (2017), Development, 144, 3674-3685 .
Organisms: Xenopus laevis
Natural substrates and products: a [histone H3]-N6,N6-dimethyl-L-lysine9 + 2 2-oxoglutarate + 2 O2 -> a [histone H3]-L-lysine9 + 2 succinate + 2 formaldehyde + 2 CO2 (overall reaction); a [histone H3]-N6,N6-dimethyl-L-lysine9 + 2-oxoglutarate + O2 -> a [histone H3]-N6-methyl-L-lysine9 + succinate + formaldehyde + CO2; a [histone H3]-N6-methyl-L-lysine9 + 2-oxoglutarate + O2 -> a [histone H3]-L-lysine9 + succinate + formaldehyde + CO2; the enzyme KDM3A is associated with Neurog2 protein, but not Ascl1 protein. Neurog2 recruits the enzyme to demethylate [histone H3]-N6,N6-dimethyl-L-lysine9 at the neurod1 promoter
Function: malfunction (enzyme depletion results in defective primary neurogenesis in early Xenopus embryos); physiological function (KDM3A facilitates the Xenopus Neurog2 (regulator of neuronal fate specification and differentiation) chromatin accessibility during neuronal transcription. KDM3A is not required for the transition of naive ectoderm to neural progenitor cells but is essential for primary neuron formation. Neurog2 promotes the removal of the repressive H3K9me2 marks and addition of active histone marks, including H3K27ac and H3K4me3, at the NeuroD1 and Tubb2b promoters, the activity depends on the presence of KDM3A); physiological function (the enzyme facilitates the Xenopus Neurog2 chromatin accessibility during neuronal transcription. The enzyme is not required for the transition of naive ectoderm to neural progenitor cells but is essential for primary neuron formation)
Source tissue: embryo
Names used: histone H3 lysine 9 demethylase; Kdm3a